MNXR194935: reaction in the MetaNetX namespace

Reaction: Spike glycoprotein RBD + DPP4 = Spike glycoprotein RBD-DPP4 complex
Not balanced or not checked.
Compounds:
- Spike glycoprotein RBD (MNXM1137288; sabiorkM:31618)
- DPP4 (MNXM1137290; sabiorkM:31620)
- Spike glycoprotein RBD-DPP4 complex (MNXM1137289; sabiorkM:31619)

The same reaction in each source database:
- SABIO-RK 15501: Spike glycoprotein RBD + DPP4 = Spike glycoprotein RBD-DPP4 complex
